Reaction: S-adenosyl-L-homocysteine zwitterion (CHEBI:57856) + water (CHEBI:15377) => adenosine (CHEBI:16335) + L-homocysteine zwitterion (CHEBI:58199)

Catalytic residues:
- Ser78 (Ser77 in PDB 1b3r chain A, CATH 3.40.50.1480): electrostatic stabiliser
- Gln365 (Gln364 in PDB 1b3r chain A, CATH 3.40.50.1480): activator, electrostatic stabiliser
- Ser361 (Ser360 in PDB 1b3r chain A, CATH 3.40.50.1480): electrostatic stabiliser, hydrogen bond donor
- His301 (His300 in PDB 1b3r chain A, CATH 3.40.50.720): activator, electrostatic stabiliser, hydrogen bond acceptor
- Asp131 (Asp130 in PDB 1b3r chain A, CATH 3.40.50.1480): electrostatic stabiliser, hydrogen bond acceptor, proton acceptor, proton donor
- Lys186 (Lys185 in PDB 1b3r chain A, CATH 3.40.50.1480): electrostatic stabiliser, hydrogen bond acceptor, hydrogen bond donor, proton acceptor, proton donor
- Asp190 (Asp189 in PDB 1b3r chain A, CATH 3.40.50.1480): electrostatic stabiliser, hydrogen bond acceptor, proton acceptor, proton donor
- Asn191 (Asn190 in PDB 1b3r chain A, CATH 3.40.50.1480): electrostatic stabiliser, hydrogen bond acceptor
- Cys195 (Cys194 in PDB 1b3r chain A, CATH 3.40.50.720): electrostatic stabiliser, polar/non-polar interaction
- His55 (His54 in PDB 1b3r chain A, CATH 3.40.50.1480): electrostatic stabiliser, hydrogen bond acceptor, proton acceptor, proton donor
- Glu156 (Glu155 in PDB 1b3r chain A, CATH 3.40.50.1480): electrostatic stabiliser, proton acceptor, proton donor
- Ser83 (Ser82 in PDB 1b3r chain A, CATH 3.40.50.1480): electrostatic stabiliser
- Asn181 (Asn180 in PDB 1b3r chain A, CATH 3.40.50.1480): activator, electrostatic stabiliser
- His353 (His352 in PDB 1b3r chain A, CATH 3.40.50.1480): electrostatic stabiliser

Mechanism proposal 1 (rating 3 of 3): It is likely that binding of AdoHcy induces a large conformational change so as to place the ribose moiety of AdoHcy in close proximity to the nicotinamide moiety of NAD+. A catalytic mechanism is proposed based on crystal structures and results from site-directed mutagenesis. In the hydrolysis, the neutral side chain of Lys185 serves as a base to accept a proton from 3'-OH in concomitant to the abstraction of the 3'-CH proton by NAD+, forming a 3'keto-AdoHcy intermediate and a NADH molecule. Asp130 then acts as a base to abstract the proton from C4'and the 3'-keto-AdoHcy carbanion intermediate is produced. His54 donates a proton to Hcy delta-S of the resulting carbanion, leading to the release of Hcy to form 3'-keto-4',5'-dehydroadenosine. A water molecule, activated by His54 and His300, then acts as a nucleophile to attack C5' of 3'-keto-4',5'-dehydroadenosine and the proton abstracted from C4' by Asp130 is donated back. Reduction of the keto intermediate by NADH forms the product adenosine. Asp189 acts as a general acid-base catalyst, protonating and deprotonating Lys185, in order to retain the proton removed by Lys185 from ribose 3'-OH group in the enzyme to ensure catalytic efficiency. Asn190 facilitates the formation of neutral Lys185 to promote the reduction of the keto-intermediate by NADH. Cys194 modulates the oxidation state of the bound NAD+ and facilitates abstraction of the C3'-H of the substrate.
Step 1. Asp189 deprotonates Lys185 and Glu155 deprotonates Asp130.
Step 2. Lys185 deprotonates 3'-OH of the substrate. This cause the elimination of a hydride ion, which is transferred to the NAD cofactor. Concurrently, Asp130 deprotonates the C4' position to produce the 3′-keto-4′-dehydro-AdoHcy carbanion.
Step 3. C5′–SD bond is cleaved by H54, and Hcy and 3′-keto-4′,5′-dehydro-Ado are produced. Hcy is released through the solvent channel, and the catalytic domain increases in mobility because the domain and the intermediate interactions are decreased.
Step 4. A water molecule enters the SD-binding site, is polarized by H54, and nucleophilically attacks the C5′ of 3′-keto-4′, 5′-dehydroadenosine to produce Ado.
Step 5. The NAD cofactor eliminates the hydride ion, which adds to the 3'-C initiating the oxyanion to deprotonate Lys185.
Step 6. The catalytic cleft is opened by rotating the catalytic domain by 18°, and Ado is released from the active site and the native state of the protein is regenerated.
Chemical components: bimolecular nucleophilic addition, native state of enzyme regenerated, hydride transfer, unimolecular elimination by the conjugate base, bimolecular elimination, proton transfer
References: (PMID:10387078); (PMID:10913437); (PMID:11927587); (PMID:8910410); (PMID:16061414); (PMID:26573329); (PMID:18815415); (PMID:20208169)

The enzyme is adenosylhomocysteinase (EC 3.3.1.1), M-CSA entry 90. Reference protein: Ahcy (P10760) of Rattus norvegicus (Rat).
Adenosylhomocysteinase (AdoHcyase) catalyses the reversible hydrolysis of S-adenosylhomocysteine (AdoHcy). AdoHcyase is a tetrameric enzyme with 431 amino acid residues in each identical subunit. The subunit is composed of the catalytic domain, the NAD+-binding domain, and the small C-terminal domain. Both catalytic and NAD+-binding domains are folded into an ellipsoid with a typical alpha / beta twisted open sheet structure. The catalytic domain is quite mobile, whereas the NAD+-binding domain and the small C-terminal domain are less mobile. The high mobility of the catalytic domain is due to the unique architecture of the tetramer.
